UTRN: pathway-derived functional interactions
Reactome functional interaction network. Organism: Homo sapiens.

UTRN is acted on by [expression control] SP1, SP3.
UTRN is functionally linked, without direction, to [same complex, shared input] AGRN, DAG1, DRP2, DTNA, DTNB, HSPG2, LAMA1, LAMA2, LAMB1, LAMC1, PRX, SGCA, SGCB, SGCD, SGCE, SGCG, SGCZ, SNTA1, SNTB1, SNTB2, SNTG2, SSPN.